Control of B Lymphocyte Development and Functions by the mTOR Signaling Pathways
Control of B Lymphocyte Development and Functions by the mTOR Signaling Pathways. Terri N. Iwata, et al. Cytokine Growth Factor Rev. ;35:47-62. PMC5559228, F4

B cell development in the bone marrow begins with the first committed B cell lineage progenitors (pro-B cells) undergoing Ig heavy chain gene rearrangement. Pre-B cells expressing a properly rearranged Ig heavy chain form the pre- B cell receptor (pre-BCR) complex along with surrogate light chains, which stimulates pre-B cell expansion and Ig light chain gene rearrangement. The Ig heavy and light chain proteins then form surface IgM, at which point immature B cells are then tested for self-reactivity. Immature B cells with high self-reactivity undergo deletion or receptor editing, while B cells with low or no self-reactivity migrate to the spleen, where development continues (see ). Genetic disruption of mTOR, Raptor, and Fnipl lead to blocks in B cell development, as depicted. Also shown is the relative activity of the mTORC1 signaling pathway during early B cell development.

Automatic matches of the figure's words to Homo sapiens gene names (unchecked): MTOR, FNIP1, PREB
